Pathway figure: The Pivotal Roles of Mitochondria in Cancer: Warburg and Beyond and Encouraging Prospects for Effective Therapies
Paper: The Pivotal Roles of Mitochondria in Cancer: Warburg and Beyond and Encouraging Prospects for Effective Therapies. Saroj P. Mathupala, et al. Biochim Biophys Acta. ;1797(6-7):1225-1230. PMC2890051, Figure 1

Caption: Many tumor cells require a high rate of glycolysis to meet both bioenergetic (ATP) requirements and biosynthetic requirements as follows: A] Both glycolysis (glucose to lactate pathway), initiated by mitochondrial bound hexokinase (green), and oxidative phosphorylation [supported by NADH and FADH not shown] derived from the TCA cycle and terminating with the ATP synthase F1 headpiece (red)] result in the necessary ATP to meet the tumor’s energy (ATP) requirements. B] The high glycolytic flux initiated and facilitated by G-6-P formation via mitochondrial bound hexokinase (green) also leads to additional metabolites for both RNA/DNA biosynthesis and fatty acid synthesis. These are essential for tumor cell proliferation resulting in the subjugation of the surrounding normal tissue. C] By efflux of both lactic acid and protons, the tumor creates a “poisonous” environment for the surrounding normal tissue, most likely to promote a “death zone” around the tumor into which it can slowly encroach. [Abbreviations: ETC, electron transport chain; PIC, phosphate carrier; ANT, adenine nucleotide transporter (carrier); VDAC, voltage dependent anion channel; G-6-P, glucose-6-phosphate; OAA, oxaloacetic acid.] (Note: The ATP synthase is now known to be in complex formation with the phosphate carrier (PIC) and the adenine nucleotide carrier (ANC) to give an ATP synthase/PIC/ANC complex called the “ATP synthasome” (Ref.: Ko, Y.H., Delannoy, M., Hullihen, J., Chiu, W., and Pedersen, P.L. (2003) J. Biol. Chem. 278, 12305-12309).
